# C1y-C8x:O1a-*:C1z+C2x-C8y+C8x; C1z-C8y:O1a-*:C1y+C2y+C6a-C8x+C8y+C6a
KEGG reaction class RC01378 (atom-type changes at the reaction centre, the different atoms and the matched atoms)

## Substrate-product pairs
* 2-Fluorobenzoate / 6-Fluorocyclohexadiene-cis,cis-1,2-diol-1-carboxylate
* 1,2-Dihydroxy-6-methylcyclohexa-3,5-dienecarboxylate / o-Toluate

## Reactions
* 2-Fluorobenzoate + NADH + H+ + Oxygen <=> 6-Fluorocyclohexadiene-cis,cis-1,2-diol-1-carboxylate + NAD+ (R08101)
* o-Toluate + Oxygen + NADH + H+ <=> 1,2-Dihydroxy-6-methylcyclohexa-3,5-dienecarboxylate + NAD+ (R05428)

## Pathways
* Fluorobenzoate degradation (rn00364)
* Xylene degradation (rn00622)
* Metabolic pathways (rn01100)
* Microbial metabolism in diverse environments (rn01120)
* Degradation of aromatic compounds (rn01220)

## Orthologs
* benzoate/toluate 1,2-dioxygenase subunit alpha [EC:1.14.12.10 1.14.12.-] (K05549)
* benzoate/toluate 1,2-dioxygenase subunit beta [EC:1.14.12.10 1.14.12.-] (K05550)
* benzoate/toluate 1,2-dioxygenase reductase component [EC:1.18.1.-] (K05784)
